Pathway figure: Pan and CoA antimetabolites
Paper: Vitamin in the Crosshairs: Targeting Pantothenate and Coenzyme A Biosynthesis for New Antituberculosis Agents. Hailey S. Butman, et al. Front Cell Infect Microbiol. 2020;10:605662. PMC7770189, Figure 2

Caption: Pan and CoA antimetabolites. (A) Pantoyltaurine 13 and its amides 14 were some of the first Pan antimetabolites tested for antibacterial activity. (B) The fungal natural product CJ-15,801 15 is a Pan antimetabolite that is activated via phosphorylation by PanK; its phosphate 16 subsequently inhibits PPCS. (C) Pan antimetabolites that are structurally similar to the CoA degradation product PantSH 6 can hijack the CoA salvage pathway enzymes to be transformed into CoA antimetabolites. For example, the pantothenamide N7-Pan 17 is phosphorylated by PanK to form 18, which is then converted into 19 by PPAT and DPCK. These compounds can inhibit the biosynthesis of CoA in several ways, e.g., by competing with the natural substrates for access to the biosynthetic enzymes, by causing the build-up of biosynthetic intermediates that may regulate the enzymes through feedback inhibition, and by causing such feedback inhibition directly by mimicking the structures of the intermediate. Meanwhile, the CoA antimetabolites themselves can inhibit any CoA-dependent enzyme.
